An enzyme

## Reaction
* phosphate + oxaloacetate = phosphoenolpyruvate + HCO3-

## Reactions in KEGG
* Orthophosphate + Oxaloacetate <=> H2O + Phosphoenolpyruvate + CO2 (R00345)

## Substrates
* phosphate; oxaloacetate

## Products
* phosphoenolpyruvate; HCO3-

## Pathways
* Pyruvate metabolism (map00620)
* Methane metabolism (map00680)
* Carbon fixation in photosynthetic organisms (map00710)
* Carbon fixation pathways in prokaryotes (map00720)
* Metabolic pathways (map01100)
* Microbial metabolism in diverse environments (map01120)

The enzyme described above: phosphoenolpyruvate carboxylase
EC 4.1.1.31
Class: Lyases > Carbon-carbon lyases > Carboxy-lyases
Systematic name: phosphate:oxaloacetate carboxy-lyase (adding phosphate, phosphoenolpyruvate-forming)
Also called: phosphopyruvate (phosphate) carboxylase; PEP carboxylase; phosphoenolpyruvic carboxylase; PEPC; PEPCase; phosphate:oxaloacetate carboxy-lyase (phosphorylating)

## Comment
* This enzyme replenishes oxaloacetate in the tricarboxylic acid cycle when operating in the reverse direction. The reaction proceeds in two steps: formation of carboxyphosphate and the enolate form of pyruvate, followed by carboxylation of the enolate and release of phosphate.

## Orthologs
* phosphoenolpyruvate carboxylase (ppc, K01595): Arabidopsis PPC1, PPC4, PPC2, PPC3; E. coli ppc

## History
* EC 4.1.1.31 created 1961, modified 2011

## References
* Chen JH and Jones RF. Multiple forms of phosphoenolpyruvate carboxylase from Chlamydomonas reeinhardtii. Biochim Biophys Acta 214:318-25 (1970) PMID:5501374
* Mazelis M and Vennesland B. Carbon Dioxide Fixation into Oxalacetate in Higher Plants. Plant Physiol 32:591-600 (1957) PMID:16655053
* Tovar-Mendez A et al. Physiological implications of the kinetics of maize leaf phosphoenolpyruvate carboxylase. Plant Physiol 123:149-60 (2000) PMID:10806233
